Complex: Maltose ABC transporter complex
Organism: Escherichia coli K-12
Complex Portal accession: CPX-1932
Also called: maltose transporter MalE-MalFGK2 complex; maltose-transporting ATPase complex; maltose ATP-binding cassette (ABC) transporter complex; ATP phosphohydrolase (maltose-importing) complex; MalEFGK complex
Assembly: Heteropentamer

High affinity maltose transporter, binding maltooligosaccharides up to seven glucose units long. Member of the ATP-binding cassette (ABC) superfamily of transporters, prokaryote-type (PK-type) subfamily.

Properties: ATP-binding cassette (ABC) transporters are integral membrane proteins that actively transport molecules across the lipid membrane against a concentration gradient, using the energy derived from the hydrolysis of ATP. ABC transporters are composed of two transmembrane domains (TMDs) which are the integral membrane proteins and two nucleotide binding domain (NBDs) proteins associated with the TMDs on one side of the membrane. The TMDs form the transport channel and consist of several membrane-spanning alpha-helices. The NBDs bind and hydrolyse ATP. ATP binding induces conformational changes in the NBDs, forcing them into closer contact and forming the characteristic nucleotide sandwich dimer. This then causes a conformational change in the TMDs which results in the opening of the transport channel. The PK-type ABC transporters are importers that require additional periplasmic binding proteins to recruit substrates from the extracellular space and deliver them to the core transporter. Typically each component in PK-type ABC transporters is a separate protein, arising from an individual gene in an operon coding for the complete transporter.

Gene Ontology: maltose transport complex (GO:1990060); ATPase activity (GO:0016887); membrane (GO:0016020); maltodextrin transport (GO:0042956); ATP binding (GO:0005524); ATPase-coupled maltose transmembrane transporter activity (GO:0015423)

Components:
malF (Maltose/maltodextrin transport system permease protein MalF, UniProt P02916), 1 copy
malE (Maltose/maltodextrin-binding periplasmic protein, UniProt P0AEX9), 1 copy
malG (Maltose/maltodextrin transport system permease protein MalG, UniProt P68183), 1 copy
malK (Maltose/maltodextrin import ATP-binding protein MalK, UniProt P68187), 2 copies

Ligands: maltose (CHEBI:17306)
EC: 7.5.2.1
Rhea reactions: RHEA:22132
PDB structures: 3pv0, 3puz, 3pux, 3puw, 3puv, 3rlf, 2r6g, 4ki0, 3puy
Evidence: physical interaction evidence used in manual assertion (ECO:0000353); intact:EBI-6477279
References: PMID 21566157, PMID 2026607, PMID 18634750, PMID 18033289, PMID 31560984